Organism: Pseudomonas aeruginosa PAO1
Location: Cytoplasmic
General function: nucleotide metabolic process, pyrimidine nucleotide biosynthetic process
Specific function: metal ion binding, hydrolase activity, acting on carbon-nitrogen (but not peptide) bonds, dihydroorotase activity

Gene Ontology
Function: metal ion binding; hydrolase activity, acting on carbon-nitrogen (but not peptide) bonds; dihydroorotase activity
Process: nucleotide metabolic process; pyrimidine nucleotide biosynthetic process

Protein: noncatalytic dihydroorotase-like protein (PA0401); also called pyrC'; pyrX